Organism: Protochlamydia amoebophila (strain UWE25)

Member: Pyridoxal 5'-phosphate synthase subunit PdxS, gene pdxS (pc0237), UniProt Q6MEN8, EC 4.3.3.6
  aldehydo-D-ribose 5-phosphate + D-glyceraldehyde 3-phosphate + L-glutamine = pyridoxal 5'-phosphate + L-glutamate + phosphate + 3 H2O + H(+) [RHEA:31507]
  Function: Catalyzes the formation of pyridoxal 5'-phosphate from ribose 5-phosphate (RBP), glyceraldehyde 3-phosphate (G3P) and ammonia. The ammonia is provided by the PdxT subunit. Can also use ribulose 5-phosphate and dihydroxyacetone phosphate as substrates, resulting from enzyme-catalyzed isomerization of RBP and G3P, respectively.
  Evidence for the pathway: by sequence model
Member: Pyridoxal 5'-phosphate synthase subunit PdxT, gene pdxT (pc0238), UniProt Q6MEN7, EC 4.3.3.6, 3.5.1.2
  aldehydo-D-ribose 5-phosphate + D-glyceraldehyde 3-phosphate + L-glutamine = pyridoxal 5'-phosphate + L-glutamate + phosphate + 3 H2O + H(+) [RHEA:31507]
  L-glutamine + H2O = L-glutamate + NH4(+) [RHEA:15889]
  Evidence for the pathway: by sequence model

Pathway: pyridoxal 5'-phosphate biosynthesis (cofactor biosynthesis) in Protochlamydia amoebophila (strain UWE25).
